4-Methylthio-2-oxobutanoic acid + L-Glutamate <=> L-Methionine + 2-Oxoglutarate
KEGG reaction R07396

[Equation]
4-Methylthio-2-oxobutanoic acid + L-Glutamate <=> L-Methionine + 2-Oxoglutarate

[Compounds]
- L-Glutamate (C00025, C5H9NO4)
- 2-Oxoglutarate (C00026, C5H6O5)
- L-Methionine (C00073, C5H11NO2S)
- 4-Methylthio-2-oxobutanoic acid (C01180, C5H8O3S)

[Substrate-product pairs]
- L-Glutamate / 2-Oxoglutarate (RC00006)
- L-Methionine / 4-Methylthio-2-oxobutanoic acid (RC00006)

[Pathways]
- Cysteine and methionine metabolism (map00270)
- Metabolic pathways (map01100)

[Modules]
- Methionine salvage pathway (M00034)

[Enzymes]
- tyrosine transaminase (EC 2.6.1.5)
- aromatic-amino-acid transaminase (EC 2.6.1.57)

[Orthologs]
- tyrosine aminotransferase (TAT, K00815): human TAT; Arabidopsis TAT3, AT4G23590, AT4G28410, AT4G28420, AT5G36160, TAT7
- aromatic-amino-acid transaminase (tyrB, K00832): E. coli tyrB

[Cross-references]
- RHEA: 25799
